Pathway figure: Therapeutic cell engineering: designing programmable synthetic genetic circuits in mammalian cells
Paper: Therapeutic cell engineering: designing programmable synthetic genetic circuits in mammalian cells. Maysam Mansouri, et al. Protein Cell. 2022 Jul;13(7):476-489. PMC9226217, F2
Possible Homo sapiens genes, matched automatically to the figure's text: MYD88, MAL, TLR1, CD14

Caption: Closed-loop-mediated cell-based therapies. (A) Cell-to-cell mediated control of designer cells. This approach utilizes an antigen (biomarker) exposed on the surface of the targeted cell, and a physical interaction is needed for activation of the designer cell. SUPRA is a generalized CAR platform that enables a unique T cell to bind to different user-defined antigens and to trigger an endogenous signaling pathway upon activation. SynNotch relies on cleavage of a chimeric receptor after cell-cell interaction. The cleaved intracellular domain of synNotch translocates to the nucleus and initiates transcription of a desired therapeutic gene. Another cell-contact sensor is based on physical segregation of CD43ex-45int. In the absence of a target cell, CD43ex-45int suppresses an implemented JAK/STAT pathway. Once the designer cell binds to a targeted cell, CD43ex-45int is segregated from the cell–cell interface due to the physical force applied to the large extracellular domain of CD43ex-45int. Therefore, the JAK/STAT pathway will be activated and initiate expression of a therapeutic protein. (B) Metabolite-mediated closed-loop systems. A high level of soluble biomarker can stimulate designer cells to produce therapeutic agents to balance the level of the biomarker. In an immunomimetic cell, a TLR platform is used to activate the NFκB pathway and express an antibacterial peptide (lysostaphin) to treat MRSA. The β-cell-mimetic designer cell is designed to sense a high level of glucose in a diabetic model and to produce insulinogenic proteins (insulin and hGLP1) through expression of Cav1.3 on HEK293 cells rewired to a synthetic expression unit. The biomedical tattoo utilizes a designer cell that enables early disease detection by sensing a high level of calcium, and produces tyrosinase upon activation. Tyrosinase mediates production of melanin, a black pigment, in the engineered designer cells
